(R)-2-Methylimino-1-phenylpropan-1-ol (cpd02665) in ModelSEED biochemistry

formula C10H13NO, charge 0, mass 163.0; SMILES C/N=C(\C)[C@H](O)c1ccccc1; InChIKey WJOBFSVTSCWIDG-NGPGYTDTSA-N

KEGG C04351; MetaCyc CPD-2221

Formed in:
- NAD + Ephedrine <=> NADH + 2 H+ + (R)-2-Methylimino-1-phenylpropan-1-ol (rxn02580, EC 1.5.1.18)
- Methanamine + 1-hydroxy-1-phenylpropan-2-one => H2O + H+ + (R)-2-Methylimino-1-phenylpropan-1-ol (rxn60327)